checkpoint b7
Organism: Homo sapiens
Source: ICELLNET, functional category of intercellular communication
Parent category: receptor

Members (8):
1. CD28, CD80, CTLA4, ICOS, KIR3DL3, NCR3, PDCD1, TMIGD2